GLO1: pathway-derived functional interactions
Reactome functional interaction network. Organism: Homo sapiens.

GLO1 is acted on by [expression control] E2F6, FOS, NFYA, NFYB.